Ortholog: L-tyrosine/L-DOPA decarboxylase
KEGG ortholog K29212
Symbol: TYDC
EC: 4.1.1.25, 4.1.1.28

Reactions catalysed:
L-Tyrosine <=> Tyramine + CO2 (R00736)
3,4-Dihydroxy-L-phenylalanine <=> Dopamine + CO2 (R02080)

Pathways:
Biosynthesis of various alkaloids (map00996)
Metabolic pathways (map01100)
Biosynthesis of secondary metabolites (map01110)

Modules:
Mescaline biosynthesis, tyrosine => mescaline (M01072)

Functional classification:
Enzymes > 4. Lyases > 4.1  Carbon-carbon lyases > 4.1.1  Carboxy-lyases > 4.1.1.25  tyrosine decarboxylase
Enzymes > 4. Lyases > 4.1  Carbon-carbon lyases > 4.1.1  Carboxy-lyases > 4.1.1.28  aromatic-L-amino-acid decarboxylase

Cross-references:
GO: 0004837 0036468

References:
Watkins JL et al. Elucidation of the mescaline biosynthetic pathway in peyote (Lophophora williamsii). Plant J 116:635-649 (2023) doi:10.1111/tpj.16447
